Omega-amidase NIT2 (gene NIT2, UniProt Q9NQR4, HMDBP11862, locus 3q12.2); also called Nitrilase homolog 2

Organism: Homo sapiens
EC: 3.5.1.3
Specific function: Has a omega-amidase activity. The role of omega-amidase is to remove potentially toxic intermediates by converting alpha-ketoglutaramate and alpha-ketosuccinamate to biologically useful alpha-ketoglutarate and oxaloacetate, respectively. Overexpression decreases the colony-forming capacity of cultured cells by arresting cells in the G2 phase of the cell cycle.

Reactions:
A monoamide of a dicarboxylic acid + Water = a dicarboxylate + Ammonia (experimental data)
reaction R00269 (experimental data)
reaction R00348 (experimental data)

Pathways:
Alanine, aspartate and glutamate metabolism (map00250)

Associated metabolites:
Water; Ammonia; 2-Keto-glutaramic acid; Oxoglutaric acid; 2-Oxosuccinamate; Oxalacetic acid

Gene Ontology:
Biological process: nitrogen compound metabolic process
Cellular component: centrosome; mitochondrion; cytoplasm
Molecular function: omega-amidase activity